MCUB (coiled-coil domain containing 109B)
Signalling relations curated in SPIKE. Organism: Homo sapiens.

Interacts with: ZBTB16 (Y2H) [PMID 16169070]